Reaction: (RS)-linalool hydroxymutase
KEGG reaction R11866

Equation
Linalool <=> Geraniol

Compounds
- Geraniol (C01500, C10H18O)
- Linalool (C03985, C10H18O)

Substrate-product pairs
- Geraniol / Linalool (RC02837)

Enzymes
- linalool isomerase (EC 5.4.4.8)

Cross-references
- RHEA: 54659
